A KEGG ortholog group

[Functional classification]
* KEGG Orthology (KO) > Brite Hierarchies > Protein families: signaling and cellular processes > Secretion system
* Secretion system > Type VII secretion system > ESX secretion system protein

This ortholog is ESX secretion system protein EccE.
KEGG ortholog K27088
Symbol: eccE

[Genes in model organisms]
* Mycobacterium tuberculosis H37Rv: eccE3, eccE5, eccE1, eccE2

[Cross-references]
* TC: 3.A.24.1 3.A.24.2 3.A.24.3 3.A.24.4

[References]
* Bitter W et al. Systematic genetic nomenclature for type VII secretion systems. PLoS Pathog 5:e1000507 (2009) doi:10.1371/journal.ppat.1000507
